Equation: 4 L-ascorbate + O2 = 4 monodehydro-L-ascorbate radical + 2 H2O
Left side:
- 4 x L-ascorbate: CHEBI:38290; formula C6H7O6, charge -1; SMILES O=C1O[C@H]([C@@H](O)CO)C([O-])=C1O
- O2 [dioxygen]: CHEBI:15379; formula O2, charge 0; SMILES O=O
Right side:
- 4 x monodehydro-L-ascorbate radical [monodehydro-L-ascorbate(1−)]: CHEBI:59513; formula C6H6O6, charge -1; SMILES [O]C1=C([O-])C(=O)O[C@@H]1[C@@H](O)CO
- 2 x H2O [water]: CHEBI:15377; formula H2O, charge 0; SMILES O
Reaction SMILES (left to right): [H][C@]1([C@@H](O)CO)OC(=O)C(O)=C1[O-].[H][C@]1([C@@H](O)CO)OC(=O)C(O)=C1[O-].[H][C@]1([C@@H](O)CO)OC(=O)C(O)=C1[O-].[H][C@]1([C@@H](O)CO)OC(=O)C(O)=C1[O-].O=O>>[H][C@]1([C@@H](O)CO)OC(=O)C([O-])=C1[O].[H][C@]1([C@@H](O)CO)OC(=O)C([O-])=C1[O].[H][C@]1([C@@H](O)CO)OC(=O)C([O-])=C1[O].[H][C@]1([C@@H](O)CO)OC(=O)C([O-])=C1[O].[H]O[H].[H]O[H]
Status: approved, chemically balanced.

Enzymes curated in Swiss-Prot (12 proteins, 11 organisms):
- Anopheles gambiae (African malaria mosquito): (A5YVV0; experimental; PMID:25701385); Mco1 (Q7PS90; experimental; PMID:25701385)
- Arabidopsis thaliana (Mouse-ear cress): AAO (Q8LPL3; experimental; PMID:15883131)
- Drosophila melanogaster (Fruit fly): Mco1 (Q9VLC3; experimental; PMID:25701385)
- Manduca sexta (Tobacco hawkmoth) (Tobacco hornworm): Mco1 (Q8I8Y1; experimental; PMID:25701385)
- Tribolium castaneum (Red flour beetle): Mco1 (Q49I37; experimental; PMID:25701385)
- Brassica rapa subsp. pekinensis (Chinese cabbage) (Brassica pekinensis): AO (M4DUF2; by similarity)
- Cucumis sativus (Cucumber): (P14133)
- Cucurbita maxima (Pumpkin) (Winter squash): AAO (P24792)
- Cucurbita pepo var. melopepo (Zucchini): (P37064)
- Helicoverpa armigera (Cotton bollworm) (Heliothis armigera): Mco1 (A0A0F7LJ96; by similarity)
- Nicotiana tabacum (Common tobacco): AAO (Q40588)

Literature: PMID:1548698, PMID:2604732, PMID:16343690, PMID:13787201

Enzyme classification: EC 1.10.3.3, L-ascorbate oxidase
Gene Ontology function: GO:0008447 L-ascorbate oxidase activity
Cross-references: MetaCyc RXN-3541; KEGG R00068
Rhea entry RHEA:30243.
